MAPK_large_19june2013 (GINsim logical model, repository VU-CSP/CANB8347-general) (part 2 of 2)

Logical model representing MAPK cascades activation following EGFR, FGFR3, TGFBR and DNA damage stimuli.
Proliferation, Apoptosis and Growth arrest outputs (in blue) provide a readout of the contributions of the three main MAPK pathways (ERK, p38, JNK) to cell fate decision.
Input signals are emphasised in pink, whereas the reference MAPK are emphasised in lila.

- p21: levels 0-1. CDKN1A = cyclin-dependent kinase inhibitor 1A (p21, Cip1)  VARIABLE: p21 activation level  p21 is a direct substrate of AKT and this may regulate the subcellular localisation of p21. Phosphorylation of p21 by AKT correlated with its exit from the nucleus and with increased cell cycle progression. PMID:11882383  p21 is transcriptionally induced by the p53 protein. p21 is a CDK inhibitor. PMID:17158541  Cell growth arrest is induced through cyclin-dependent kinase inhibitor p21 WAF1/CIP1. PMID:8614832
- BCL2: levels 0-1. BCL2 = B-cell CLL/lymphoma 2  VARIABLE: BCL2 activation level (implies gene expression)  Modelling hypotheses: CREB is needed for BCL2 gene expression, AKT is needed for BCL2 activation.  DUSP1, FOS, BCL2 are CREB target genes. PMID:19815709  Akt phosphorylation of the apoptosis-inducing protein Bad creates a binding site for 14-3-3 proteins and prevents Bad from binding to Bcl-2 family members Bcl-2 and Bcl-XL, thus releasing them for a cell survival response. PMID:12040186
- AKT: levels 0-1. AKT1 = v-akt murine thymoma viral oncogene homolog 1 AKT2 = v-akt murine thymoma viral oncogene homolog 2 AKT3 = v-akt murine thymoma viral oncogene homolog 3  VARIABLE: AKT (any isoform) phosphorylation level  Grb2 recruits the docking protein Gab1, which is tyrosine phosphorylated by FGFR, leading to recruitment and activation of the PI3K-Akt cell survival pathway. EGF stimulates a cell survival pathway mediated by phosphoinositide 3-kinase (PI3K) and the protein kinase Akt by an indirect mechanism in which tyrosine phosphorylation of the docking protein Gab1 or ErbB3 by EGFR leads to recrui
- Growth_Arrest: levels 0-1. Phenotype  VARIABLE: growth arrest enablement  Cell growth arrest is induced through cyclin-dependent kinase inhibitor p21 WAF1/CIP1. PMID:8614832
- PDK1: levels 0-1. PDK1 = pyruvate dehydrogenase kinase, isozyme 1  VARIABLE: PDK1 activation level  PDK1 is a PI3K target, leading to activation of p70 and subsequent cell growth. Signaling proteins with pleckstrin-homology (PH) domains accumulate at sites of PI3K activation by directly binding to PI(3,4,5)P3. Of particular interest are the protein serine-threonine kinases Akt and phosphoinositide-dependent kinase 1 (PDK1). Association with PI(3,4,5)P3 at the membrane brings these proteins into proximity and facilitates phosphorylation of Akt by PDK1. This phosphorylation stimulates the catalytic activity of Ak
- AP1: levels 0-1. AP-1  VARIABLE: AP-1 formation  AP-1 is a heterodimer comprised of bZIP transcription factors, typically c-Jun and JunD, along with members of the fos (usually c-Fos) and ATF (usually ATF2) families. All bZIP transcription factors contain leucine zippers that enable homo- and heterodimerisation, and AP-1 components are organised into Jun-Jun, Jun-Fos, or Jun-ATF dimers. PMID:11274345  AP-1 mediated gene expression inhibits ERK phosphorylation. PMID:18039929
- PKC: levels 0-1. PRKCA = protein kinase C, alpha PRKCB = protein kinase C, beta PRKCG = protein kinase C, gamma  VARIABLE: PKC (any isoform) enzymatic activity  Recruitment to the membrane and tyrosine phosphorylation enhance the enzymatic activity of PLC-g, leading to the formation of two second messengers, diacylglycerol (DAG) and inositol 1,4,5-trisphosphate (IP3). IP3 releases Ca2+ from internal stores, which in turn acts in concert with DAG to translocate protein kinase C (PKC) to the cell membrane and stimulate its enzymatic activity. PMID:15567848  PKC may cause phosphorylation of EGFR, leading to a dec
- DUSP1: levels 0-1. DUSP1 = dual specificity phosphatase 1  VARIABLE: DUSP1 gene expression level  DUSP1 is a CREB target gene. PMID:19815709  DUSP1 preferentially inactivates JNK and p38. PMID:19436832
- Apoptosis: levels 0-1. Phenotype  VARIABLE: apoptosis enablement  Modelling hypotheses: apoptosis is supposed to be enabled when at least a pro-apoptotic component is activated (p53, FOXO3) and no anti-apoptotic components are activated (ERK, BCL2).  FOXO3a promotes apoptosis through activation of PUMA. PMID:20978166  In response to genotoxic stress such as DNA damage, PUMA is transactivated by p53 (leading to apoptosis). PMID:19641508  Caspase 9 is efficiently phosphorylated on Thr125 by ERK in vitro, suggesting that it is targeted directly by ERK in vivo. This is one of the ways ERK plays its anti-apoptotic role.
- Proliferation: levels 0-1. Proliferation  VARIABLE: proliferation enablement  Proliferation is an output variable of the model.  Modelling hypotheses: proliferation is supposed to be enabled when both MYC and p70 are activated, and p21 (CDK inhibitor) is inactive  PDK1 is a PI3K target, leading to activation of p70 and subsequent cell growth. PMID:12040186  MYC contributes to E2F-induced cell cycle progression. PMID:11805123  Cell growth arrest is induced through cyclin-dependent kinase inhibitor p21 WAF1/CIP1. PMID:8614832
- PLCG: levels 0-1. PLCG1 = phospholipase C, gamma 1 PLCG2 = phospholipase C, gamma 2 (phosphatidylinositol-specific)  VARIABLE: PLCG (any isoform) phosphorylation level  Binding of FGF to FGFR leads to tyrosine phosphorylation of PLCgamma. PMID:1656221  Tyrosine phosphorylation of PLC-gamma by EGF receptor leads to its activation. PMID:2472219  Recruitment to the membrane and tyrosine phosphorylation enhance the enzymatic activity of PLC-g, leading to the formation of two second messengers, diacylglycerol (DAG) and inositol 1,4,5-trisphosphate (IP3). IP3 releases Ca2+ from internal stores, which in turn acts in
- GAB1: levels 0-1. GAB1 = GRB2-associated binding protein 1  VARIABLE: GAB1 phosphorylation level  Grb2 recruits the docking protein Gab1, which is tyrosine phosphorylated by EGFR or FGFR, leading to recruitment and activation of the PI3K-Akt cell survival pathway. PMID:15567848  Recruitment of PI 3-kinase by Gab1 results in a positive-feedback loop mediated by binding of the PH domain of Gab1 to the product of PI3-kinase activation, phosphatidylinositol-3,4,5-triphosphate. PMID:15199124
- TAOK: levels 0-1. TAOK1 = TAO kinase 1 TAOK2 = TAO kinase 2 TAOK3 = TAO kinase 3  VARIABLE: TAOK (any isoform) phosphorylation level  Ataxia telangiectasia mutated (ATM) is activated in response to DNA damage and directly phosphorylates TAOK. PMID:18855897  TAO kinases are MAP3Ks that function upstream of p38 and JNK. PMID:21614932
- MTK1: levels 0-1. MAP3K4 = mitogen-activated protein kinase kinase kinase 4  VARIABLE: MTK1 phosphorylation level  The delayed activation of p38 by TGFbeta is mediated mainly by Smad-dependent GADD45beta expression and by its subsequent activation of MTK1. Expression of GADD45 genes in mammalian cells strongly activates co-expressed MTK1, as well as p38 and JNK, the MAPKs downstream of MTK1. PMID:21614932
- PPP2CA: levels 0-1. PPP2CA = protein phosphatase 2, catalytic subunit, alpha isozyme  VARIABLE: PPP2CA activation level  MEK is continuously dephosphorylated by PP2A (PPP2CA), whose activity is stimulated by p38: p38 activity increases the physical association between PP2A and MEK/ERK complex. PMID:18039929
- p38: levels 0-1. MAPK11 = mitogen-activated protein kinase 11 MAPK12 = mitogen-activated protein kinase 12 MAPK13 = mitogen-activated protein kinase 13 MAPK14 = mitogen-activated protein kinase 14  VARIABLE: p38 (any isoform) phosphorylation level  p38 and JNK are activated after expression of GADD45, following stress, through MTK1. Expression of GADD45 genes in mammalian cells strongly activates co-expressed MTK1, as well as p38 and JNK, the MAPKs downstream of MTK1. TAO kinases are MAP3Ks that function upstream of p38 and JNK. Activated p38 phosphorylates p53 at several residues, including Ser33, and thereby
- MDM2: levels 0-1. MDM2 = Mdm2, p53 E3 ubiquitin protein ligase homolog (mouse)  VARIABLE: MDM2 gene expression level  The Mdm2 protein is involved in an autoregulatory feedback loop with p53, thus controlling its activity. Increased p53 levels transactivate the MDM2 promoter causing its upregulation. The translated protein then binds to p53 and transports it to the proteasome for ubiquitin-mediated degradation. The resultant lowered p53 levels then reduce the levels of Mdm2. The MDM2 gene is, in turn, transcriptionally inhibited by p14, providing another fine level of control for p53 activity. PMID:17158541  Ef
- FGFR3_stimulus: levels 0-1; fixed. Model input  VARIABLE: any stimulus able to induce FGFR3 activation

Logical rules
- p70: level 1 if PDK1 and ERK; otherwise 0
   inputs: ERK (activates), PDK1 (activates)
   PMID 12040186, PMID 11940578, PMID 10601235, PMID 11431469
- MEK1_2: level 1 if (RAF or MAP3K1_3) and not (PPP2CA or AP1); otherwise 0
   inputs: RAF (activates), MAP3K1_3 (activates), AP1 (inhibits), PPP2CA (inhibits)
   PMID 17496910, PMID 18039929
- GADD45: level 1 if SMAD or p53; otherwise 0
   inputs: SMAD (activates), p53 (activates)
   PMID 21614932, PMID 11274345
- GRB2: level 1 if EGFR or FRS2 or TGFBR; otherwise 0
   inputs: EGFR (activates), TGFBR (activates), FRS2 (activates)
   PMID 17496910, PMID 15567848, PMID 11997436, PMID 17673906, PMID 11447289
- EGFR: level 1 if (EGFR_stimulus or SPRY) and not (PKC or GRB2); otherwise 0
   inputs: EGFR_stimulus (activates), GRB2 (inhibits), SPRY (activates), PKC (inhibits)
   PMID 15567848, PMID 15173823, PMID 6321473, PMID 17496910, PMID 2472219
- ERK: level 1 if MEK1_2; otherwise 0
   inputs: MEK1_2 (activates)
   PMID 17496910, PMID 18039929, PMID 15173823, PMID 12792650, PMID 15187187, PMID 15239952
- JNK: level 1 if (TAOK and MAP3K1_3) or (MAP3K1_3 and MTK1) or (TAOK and MTK1) or (TAK1 and MTK1) or (TAK1 and MAP3K1_3) or (TAK1 and TAOK) or ((TAOK or MTK1 or MAP3K1_3 or TAK1) and not DUSP1); otherwise 0
   inputs: TAK1 (activates), MAP3K1_3 (activates), DUSP1 (inhibits), TAOK (activates), MTK1 (activates)
   PMID 21614932, PMID 19436832, PMID 20028971, PMID 11274345, PMID 20060931
- RSK: level 1 if ERK; otherwise 0
   inputs: ERK (activates)
   PMID 15239952, PMID 16393692, PMID 9242373
- SMAD: level 1 if TGFBR; otherwise 0
   inputs: TGFBR (activates)
   PMID 21614932
- SPRY: level 1 if ERK; otherwise 0
   inputs: ERK (activates)
   PMID 15173823
- MYC: level 1 if (MSK and MAX) or (MSK and AKT); otherwise 0
   inputs: MSK (activates), MAX (activates), AKT (activates)
   PMID 17158541, PMID 11274345, PMID 12040186, PMID 11805123
- ATM: level 1 if DNA_damage; otherwise 0
   inputs: DNA_damage (activates)
   PMID 18235226, PMID 18855897, PMID 15140942
- ELK1: level 1 if ERK or JNK or p38; otherwise 0
   inputs: ERK (activates), JNK (activates), p38 (activates)
   PMID 16393692, PMID 20506250, PMID 11274345
- JUN: level 1 if JNK; otherwise 0
   inputs: JNK (activates)
   PMID 11274345
- RAS: level 1 if SOS or PLCG; otherwise 0
   inputs: SOS (activates), PLCG (activates)
   PMID 18039929, PMID 11274345, PMID 21779497, PMID 16488589
- TGFBR: level 1 if TGFBR_stimulus; otherwise 0
   inputs: TGFBR_stimulus (activates)
   PMID 21614932, PMID 17673906
- FGFR3: level 1 if FGFR3_stimulus and not (GRB2 or PKC); otherwise 0
   inputs: GRB2 (inhibits), PKC (inhibits), FGFR3_stimulus (activates)
   PMID 15567848, PMID 11447289, PMID 1656221, PMID 9694798, PMID 8622701, PMID 14699054
- PI3K: level 1 if GAB1 or (RAS and SOS); otherwise 0
   inputs: RAS (activates), SOS (activates), GAB1 (activates)
   PMID 15567848, PMID 15199124, PMID 21779497
- TAK1: level 1 if TGFBR; otherwise 0
   inputs: TGFBR (activates)
   PMID 20060931
- FRS2: level 1 if FGFR3 and not SPRY and not GRB2; otherwise 0
   inputs: GRB2 (inhibits), SPRY (inhibits), FGFR3 (activates)
   PMID 11447289, PMID 15173823, PMID 11997436
- PTEN: level 1 if p53; otherwise 0
   inputs: p53 (activates)
   PMID 12217521
- p53: level 1 if (ATM and p38) or ((ATM or p38) and not MDM2); otherwise 0
   inputs: ATM (activates), p38 (activates), MDM2 (inhibits)
   PMID 15140942, PMID 21614932, PMID 17158541, PMID 11274345, PMID 19641508, PMID 12217521
- MSK: level 1 if ERK or p38; otherwise 0
   inputs: ERK (activates), p38 (activates)
   PMID 15187187, PMID 17158541
- RAF: level 1 if (RAS or PKC) and not (ERK or AKT); otherwise 0
   inputs: ERK (inhibits), RAS (activates), AKT (inhibits), PKC (activates)
   PMID 17496910, PMID 8321321, PMID 18039929, PMID 19933846
- p14: level 1 if MYC; otherwise 0
   inputs: MYC (activates)
   PMID 17158541
- ATF2: level 1 if JNK or p38; otherwise 0
   inputs: JNK (activates), p38 (activates)
   PMID 11274345
- FOXO3: level 1 if JNK and not AKT; otherwise 0
   inputs: JNK (activates), AKT (inhibits)
   PMID 20028971, PMID 20978166, PMID 12040186
- MAX: level 1 if p38; otherwise 0
   inputs: p38 (activates)
   PMID 11274345
- MAP3K1_3: level 1 if RAS; otherwise 0
   inputs: RAS (activates)
   PMID 11274345
- SOS: level 1 if GRB2 and not RSK; otherwise 0
   inputs: GRB2 (activates), RSK (inhibits)
   PMID 17496910, PMID 18039929, PMID 21779497, PMID 9242373
- CREB: level 1 if MSK; otherwise 0
   inputs: MSK (activates)
   PMID 15187187, PMID 19815709
- FOS: level 1 if ERK and RSK and (ELK1 or CREB); otherwise 0
   inputs: ERK (activates), RSK (activates), ELK1 (activates), CREB (activates)
   PMID 11274345, PMID 19815709, PMID 16393692
- p21: level 1 if not AKT and p53; otherwise 0
   inputs: p53 (activates), AKT (inhibits)
   PMID 11882383, PMID 17158541, PMID 8614832
- BCL2: level 1 if CREB and AKT; otherwise 0
   inputs: CREB (activates), AKT (activates)
   PMID 19815709, PMID 12040186
- AKT: level 1 if PDK1 and not PTEN; otherwise 0
   inputs: PTEN (inhibits), PDK1 (activates)
   PMID 15567848, PMID 12040186, PMID 11882383, PMID 10869359, PMID 11850850, PMID 12217521
- Growth_Arrest: level 1 if p21; otherwise 0
   inputs: p21 (activates)
   PMID 8614832
- PDK1: level 1 if PI3K; otherwise 0
   inputs: PI3K (activates)
   PMID 12040186
- AP1: level 1 if JUN and (FOS or ATF2); otherwise 0
   inputs: JUN (activates), ATF2 (activates), FOS (activates)
   PMID 11274345, PMID 18039929
- PKC: level 1 if PLCG; otherwise 0
   inputs: PLCG (activates)
   PMID 15567848, PMID 6321473, PMID 8321321, PMID 9694798, PMID 8622701, PMID 14699054
- DUSP1: level 1 if CREB; otherwise 0
   inputs: CREB (activates)
   PMID 19815709, PMID 19436832
- Apoptosis: level 1 if not BCL2 and not ERK and FOXO3 and p53; otherwise 0
   inputs: ERK (inhibits), p53 (activates), FOXO3 (activates), BCL2 (inhibits)
   PMID 20978166, PMID 19641508, PMID 12792650, PMID 12040186
- Proliferation: level 1 if p70 and MYC and not p21; otherwise 0
   inputs: p70 (activates), MYC (activates), p21 (inhibits)
   PMID 12040186, PMID 11805123, PMID 8614832
- PLCG: level 1 if EGFR or FGFR3; otherwise 0
   inputs: EGFR (activates), FGFR3 (activates)
   PMID 1656221, PMID 2472219, PMID 15567848, PMID 17496910, PMID 16488589
- GAB1: level 1 if GRB2 or PI3K; otherwise 0
   inputs: GRB2 (activates), PI3K (activates)
   PMID 15567848, PMID 15199124
- TAOK: level 1 if ATM; otherwise 0
   inputs: ATM (activates)
   PMID 18855897, PMID 21614932
- MTK1: level 1 if GADD45; otherwise 0
   inputs: GADD45 (activates)
   PMID 21614932
- PPP2CA: level 1 if p38; otherwise 0
   inputs: p38 (activates)
   PMID 18039929
- p38: level 1 if (TAOK and MAP3K1_3) or (MAP3K1_3 and MTK1) or (TAOK and MTK1) or (TAK1 and MTK1) or (TAK1 and MAP3K1_3) or (TAK1 and TAOK) or ((TAOK or MTK1 or MAP3K1_3 or TAK1) and not DUSP1); otherwise 0
   inputs: TAK1 (activates), MAP3K1_3 (activates), DUSP1 (inhibits), TAOK (activates), MTK1 (activates)
   PMID 21614932, PMID 19436832, PMID 11274345, PMID 15187187, PMID 20506250, PMID 18039929
- MDM2: level 1 if (p53 or AKT) and not p14; otherwise 0
   inputs: p53 (activates), p14 (inhibits), AKT (activates)
   PMID 17158541, PMID 11850850